Pathway figure: Molecular Mechanism of Action of Glucagon-like Peptide-1 (GLP-1) in Pancreatic Beta-Cells
Paper: GLP-1 RAs for Treating Metabolic Dysfunction-Associated Steatosis Liver Disease: From GLP-1 Discovery to FDA Approval: A Comprehensive Narrative Review. Olfa Khalifa, et al. Pharmaceuticals (Basel). 2026 Mar;19(3). PMC13029481, F1
Text mining of the figure suggests these Homo sapiens genes: GCG, GLP1R, ZGLP1, GNAO1, GNAI1, GNAI2, GNAI3, GNAT1, GNAT2, GNAT3, GNAZ, GNAS, GNAL, GNAQ, GNA11, GNA14, GNA15, GNA12, GNA13, MTG1, ATP8A2, PRKAR1A, PRKAR1B, PRKAR2A, PRKAR2B, PRKACA, PRKACB, PRKACG, CAMK4, CREB1, CREB3, CREB5, CREB3L1, CREB3L2, CREB3L3, CREB3L4, CREM, ATF1, ATF2, CAMP

Caption: Molecular Mechanism of Action of Glucagon-like Peptide-1 (GLP-1) in Pancreatic β-Cells. GLP-1 binds to its receptor on the β-cell membrane, activating the G protein-coupled signaling pathway by replacing GDP with GTP on the α-subunit. This activates adenylate cyclase, leading to the production of cAMP, which in turn activates PKA. The signaling cascade causes membrane depolarization and opening of voltage-gated Ca2+ channels, resulting in Ca2+ influx that triggers insulin secretion. Concurrently, Ca2+ activates CaMKIV, and together with PKA, phosphorylates CREB in the nucleus, enhancing insulin gene transcription. This integrated mechanism promotes both rapid insulin release and sustained insulin synthesis, supporting glucose homeostasis
